Data on one enzyme class from the literature (BRENDA)

Natural substrates and products:
- resorcinol + FADH2 + O2 -> hydroxyquinol + FAD + H2O (the enzyme participates in the degradation of gamma-resorcylate and resorcinol); Pseudomonas putida [Ohta 1976]

Substrates and products:
- orcinol + FADH2 + O2 -> ? + FAD + H2O (90% of the hydroxylation activity as compared to resorcinol); Pseudomonas putida [Ohta 1976]
- resorcinol + FADH2 + O2 -> hydroxyquinol + FAD + H2O; Pseudomonas putida [Ohta 1976]

Cofactors:
- FADH2 (contains approximately 1 mol of FAD for each polypeptide chain. The enzyme uses FADH2 as a substrate rather than a cofactor. FADH2 is provided by flavin reductase (NADH)); Pseudomonas putida [Ohta 1976]

Specific activity:
- 11.6 µmol/min/mg (pH 6.8, 30°C); Pseudomonas putida [Ohta 1976]

Function:
- metabolism (the enzyme participates in the degradation of gamma-resorcylate and resorcinol); Pseudomonas putida [Ohta 1976]

Subunits:
- x * 45500, oxygenase components of resorcinol hydroxylase, SDS-PAGE; Rhizobium sp. MTP-10005 [Yoshida 2006]
- monomer (1 * 70000, SDS-PAGE); Pseudomonas putida [Ohta 1976]

Molecular weight:
- 45500 Da; Rhizobium sp. MTP-10005 [Yoshida 2006]
- 68000 Da (gel filtration); Pseudomonas putida [Ohta 1976]
- 70000 Da (1 * 70000, SDS-PAGE); Pseudomonas putida [Ohta 1976]

pH optimum:
- 6.8 (assay at); Pseudomonas putida [Ohta 1976]

Temperature optimum:
- 30 °C (assay at); Pseudomonas putida [Ohta 1976]

Cloning:
- expressed in Escherichia coli; Rhizobium sp. MTP-10005 [Yoshida 2006]

Purification:
- resorcinol hydroxylase accounts for about 3% of the total protein in Pseudomonas putida ORC after growth on resorcinol; Pseudomonas putida [Ohta 1976]

Enzyme: EC 1.14.14.27: resorcinol 4-hydroxylase (FADH2).
Synonyms: graA
MetaCyc pathways: gamma-resorcylate degradation I
Protein:
- Pseudomonas putida, Pseudomonas putida ORC [Ohta 1976]
- graA (A1IIX2); Rhizobium sp. MTP-10005 [Yoshida 2006]
Names used:
- graA; Pseudomonas putida, Rhizobium sp. MTP-10005 [Ohta 1976, Yoshida 2006]

References:
[Ohta 1976] Ohta, Y.; Ribbons, D.W. Bacterial metabolism of resorcinylic compounds: purification and properties of orcinol hydroxylase and resorcinol hydroxylase from Pseudomonas putida ORC (1976), Eur. J. Biochem., 61, 259-269.
[Yoshida 2006] Yoshida, M.; Oikawa, T.; Obata, H.; Abe, K.; Mihara, H.; Esaki, N. Biochemical and genetic analysis of the gamma-resorcylate (2,6-dihydroxybenzoate), aatabolic pathway in Rhizobium sp. strain MTP-10005: Identification and functional analysis of its gene cluster (2006), J. Bacteriol., 189, 1573-1581.